Antiviral and anti-inflammatory effects of Nrf2 on SARS-CoV-2 pathway
Organism: Homo sapiens. WikiPathways WP5113.
Classified as: COVID-19; nuclear factor, erythroid 2 like 2 signaling pathway

Antiviral and antihypertensive effects of Nrf2 and its link to SARS-CoV-2 infection.

Interactions:
- Viral Infection / Oxidative stress -> Pro-inflammatory stimuli
- Viral Infection / Oxidative stress -> NFE2L2:KEAP1 complex
- Pro-inflammatory stimuli -> IKKB (IKBKB):CHUK:IKKG (IKBKG) complex
- IKKB (IKBKB):CHUK:IKKG (IKBKG) complex -> NFKBIA:p65 (RELA):NFKB1 complex
- NFKBIA:p65 (RELA):NFKB1 complex -> RELA [nucleus]
- NFKBIA:p65 (RELA):NFKB1 complex -> NFKBIA {P}
- vesicle -> ACE2
- vesicle -> TMPRSS2 (LOC124905021)
- Heme => CO + iron + biliverdin (catalysed by HMOX1)
- CO -> GUCY1B2:GUCY1A2:GUCY1A3 (GUCY1A1):GUCY1B3 (GUCY1B1) complex
- KEAP1 is linked to KEAP1
- KEAP1 -> NFE2L2 {P} [nucleus]
- NFE2L2 {P} [nucleus] -> ARE (MAF (RXRA):NFE2L2 complex)
- HMOX1 -| Inflammatory cytokines [nucleus]
- iron -| polymerase complex
- polymerase complex -> 6. Subgenomic transription
- 6. Subgenomic transription -> 7. Translation of viral proteins [endoplasmic reticulum]
- RNA [vesicle] -> orf1
- orf1 drives transcription or translation of orf1ab (rep)
- orf1ab (rep) -> nsp7
- orf1ab (rep) -> nsp8
- orf1ab (rep) -> nsp12
- nsp7 is linked to nsp8
- nsp8 is linked to nsp12
- nsp12 is linked to polymerase complex:nsp7:2xnsp8:nsp12 complex
- polymerase complex:nsp7:2xnsp8:nsp12 complex -> 5. viral genome replication
- IRF3 -> IRF3 {P}
- IRF3 {P} drives transcription or translation of INF-I alpha/ beta [nucleus]
- INF-I alpha/ beta [nucleus] -| 5. viral genome replication
- ARE [nucleus] drives transcription or translation of Nrf2 target genes (GCLC, HMOX1, SLC7A11, NQO1, GSTA2, GCLM)
- RE drives transcription or translation of CXCL8 [nucleus]
- IL12A [nucleus] -> Inflammation
- TNF [nucleus] -> ROS
- GTP => cGMP (catalysed by GUCY1B2:GUCY1A2:GUCY1A3 (GUCY1A1):GUCY1B3 (GUCY1B1) complex)
- cGMP -> PKG2 (PRKG2)
- PKG2 (PRKG2) -| NOX1
- NOX1 -> ROS
- biliverdin -| nsp3
- biliverdin -| nsp5
- nsp3 cleaves orf1ab (rep)
- nsp5 cleaves orf1ab (rep)
- ERGIC -> 9. Exocytosis
- 9. Exocytosis -> Release

Genes and proteins (34): HMOX1, LOC124905021, ACE2, orf1, rep, NFE2L2, KEAP1, RXRA, GCLC, SLC7A11, NQO1, GSTA2, GCLM, IRF3, CXCL8, MMP3, TNF, CCL2, IL12A, IL1B, MMP1, IL6, GUCY1B2, GUCY1A2, GUCY1A1, GUCY1B1, PRKG2, NOX1, NFKBIA, RELA, NFKB1, IKBKB, CHUK, IKBKG

Metabolites: GTP, CO, Heme, cGMP, iron, ROS, biliverdin

Diagram labels: 1. Binding to ACE2 receptor; SARS-CoV-2; 2. Membrane fusion; Endosome; Nucleus; 3. Translation; TATA box; Genes; 4.Proteolysis; sCG; 8. Viral assembly; Cytoplasm
Literature for components:
- nsp12: PMID 32529116, 32277040
- nsp12: PMID 32283108, 32321524, 32529116
References:
- Ryter SW et al. (2009) Heme oxygenase-1/carbon monoxide: from metabolism to molecular therapy. Am J Respir Cell Mol Biol. PMID 19617398
- Deshmukh P et al. (2017) The Keap1-Nrf2 pathway: promising therapeutic target to counteract ROS-mediated damage in cancers and neurodegenerative diseases. Biophys Rev. PMID 28510041
- (2020) Emerging SARS-CoV-2 mutation hot spots include a novel RNA-dependent-RNA polymerase variant. J Transl Med. PMID 32321524
- Wardyn JD et al. (2015) Dissecting molecular cross-talk between Nrf2 and NF-κB response pathways Biochem Soc Trans 43:621–626.. PMID 26551702
- (2020) Chemistry and Biology of SARS-CoV-2. Chem. PMID 32529116
- (2020) Remdesivir and SARS-CoV-2: Structural requirements at both nsp12 RdRp and nsp14 Exonuclease active-sites. Antiviral Res. PMID 32283108
- (2020) Structure of replicating SARS-CoV-2 polymerase. Nature. PMID 32438371
- Wu L et al. (2005) Carbon monoxide: endogenous production, physiological functions, and pharmacological applications. Pharmacol Rev. PMID 16382109
- Cuadrado A et al. (2020) Can Activation of NRF2 Be a Strategy against COVID-19? Trends Pharmacol Sci. PMID 32711925
- (2020) Structural basis for translational shutdown and immune evasion by the Nsp1 protein of SARS-CoV-2. Science. PMID 32680882
- (2010) cGMP-dependent protein kinases and cGMP phosphodiesterases in nitric oxide and cGMP action Pharmacol Rev.. PMID 20716671
- Kim JE et al. (2010) Suppression of NF-kappaB signaling by KEAP1 regulation of IKKbeta activity through autophagic degradation and inhibition of phosphorylation. Cell Signal. PMID 20600852
- Ahmed SM et al. (2017) Nrf2 signaling pathway: Pivotal roles in inflammation. Biochim Biophys Acta Mol Basis Dis. PMID 27825853
- Hoffmann M et al. (2020) SARS-CoV-2 Cell Entry Depends on ACE2 and TMPRSS2 and Is Blocked by a Clinically Proven Protease Inhibitor. Cell. PMID 32142651
- Chen Y et al. (2020) Emerging coronaviruses: Genome structure, replication, and pathogenesis. J Med Virol. PMID 31967327
- Singh D et al. (2020) Heme oxygenase-1 modulation: A potential therapeutic target for COVID-19 and associated complications. Free Radic Biol Med.. PMID 33091573
- Ramezani A et al. (2018) The role of Nrf2 transcription factor in viral infection. J Cell Biochem. PMID 29737559
- Gao Y et al. (2020) Structure of the RNA-dependent RNA polymerase from COVID-19 virus. Science. PMID 32277040
- (2009) The nuclear factor NF-kappaB pathway in inflammation Cold Spring Harb Perspect Biol.. PMID 20457564